Uridine-cytidine kinase-like 1 (gene UCKL1, UniProt Q9NWZ5, HMDBP07410, locus 20q13.33)

Organism: Homo sapiens
Type: enzyme
EC: 2.7.1.48
Location: Nucleus; Cytoplasm
General function: Involved in ATP binding
Specific function: May contribute to UTP accumulation needed for blast transformation and proliferation.
Domains: PRK (PF00485)

Reactions:
reaction R00964 (experimental data)
reaction R00513 (experimental data)
reaction R00516 (experimental data)
reaction R00517 (experimental data)
reaction R00962 (experimental data)
reaction R00967 (experimental data)
reaction R00968 (experimental data)
reaction R00970 (experimental data)
reaction R01548 (experimental data)
reaction R01549 (experimental data)
reaction R01880 (experimental data)
reaction R02091 (experimental data)
reaction R02096 (experimental data)
reaction R02097 (experimental data)
reaction R02327 (experimental data)
reaction R02332 (experimental data)
reaction R02371 (experimental data)
reaction R02372 (experimental data)
reaction R08232 (experimental data)

Associated metabolites:
Uridine 5'-monophosphate (PMID 17139284, 17016423, 10592235); Uridine; Cytidine monophosphate; Cytidine; Deoxyuridine; Deoxycytidine; Inosine triphosphate; Uridine triphosphate; Uridine 5'-diphosphate; Adenosine triphosphate; dCTP; Deoxyuridine triphosphate; Guanosine diphosphate; dCDP; Guanosine triphosphate; dTDP; ADP; Thymidine 5'-triphosphate; dGTP; dADP; Deoxyadenosine triphosphate; IDP; Uracil (PMID 17139284, 17016423, 10592235); dGDP; dUDP; 5-Fluorouridine; 5-Fluorouridine monophosphate

Pathways:
Beta Ureidopropionase Deficiency (SMP00172); CTP biosynthesis via salvage pathway; Dihydropyrimidinase Deficiency (SMP00178); Drug metabolism - other enzymes (map00983); MNGIE (Mitochondrial Neurogastrointestinal Encephalopathy) (SMP00202); Pyrimidine metabolism (map00240); Pyrimidine metabolism (map00240); UMP biosynthesis via salvage pathway; UMP Synthase Deficiency (Orotic Aciduria) (SMP00219)

Gene Ontology:
Biological process: UMP salvage; virus-host interaction; CTP salvage
Cellular component: endoplasmic reticulum; nucleus
Function: transferase activity, transferring phosphorus-containing groups; binding; catalytic activity; transferase activity; kinase activity; nucleoside binding; purine nucleoside binding; adenyl nucleotide binding; adenyl ribonucleotide binding; phosphotransferase activity, alcohol group as acceptor; atp binding
Molecular function: ATP binding; uridine kinase activity; phosphotransferase activity, alcohol group as acceptor
Process: metabolic process

References:
PMID 14702039, PMID 15489334, PMID 19690332, PMID 18691976, PMID 11780052, PMID 16964243, PMID 16709802, PMID 12199906